Reaction: L-valine (MNXM199) [side 1] + Na(+) (MNXM27) [side 1] + L-citrulline (MNXM732471) [side 2] = L-valine (MNXM199) [side 2] + Na(+) (MNXM27) [side 2] + L-citrulline (MNXM732471) [side 1]
Mass and charge balanced. Transport between compartments.

The same reaction in each source database:
- BiGG: Sodium [cytosol] + L-Valine [cytosol] + L-Citrulline [extracellular] = L-Citrulline [cytosol] + Sodium [extracellular] + L-Valine [extracellular]

Names: Y+LAT2 Utilized transport

Source identifiers: BiGG r1976
MetaNetX MNXR105887
